Pathway figure: Simplified scheme of the interaction between sulfur assimilation, ethylene and glutathione biosynthesis in plants
Paper: Ethylene and Metal Stress: Small Molecule, Big Impact. Els Keunen, et al. Front Plant Sci. 2016;7:23. PMC4735362, F4
Candidate Homo sapiens genes, from OCR of the figure and alias matching: ACACA, GSX1, GSX2, PMAIP1, ACACB, KLK15

Caption: Simplified scheme of the interaction between sulfur assimilation, ethylene and glutathione biosynthesis in plants. Sulfur is taken up from the soil as sulfate, which is converted into adenosine 5-phosphosulfate by the enzyme ATP sulfurylase (ATPS). This is further reduced by adenosine 5-phosphosulfate reductase (APR) into sulfite, which is subsequently reduced into sulfide by sulfite reductase (SiR). The enzyme O-acetylserine (thiol) lyase (OASTL) produces cysteine, which is one of the three building blocks that make up glutathione. During glutathione biosynthesis, cysteine is coupled to glutamate by γ-glutamylcysteine synthetase (GSH1) to form γ-glutamylcysteine. In the next step, glycine is added by glutathione synthetase (GSH2) to finally produce glutathione. In addition, cysteine is also required for ethylene formation, as methionine is derived from cysteine via different reactions (depicted by the dashed arrow). In the ethylene biosynthetic pathway, methionine is converted to S-adenosyl-methionine (SAM) by SAM synthetase. In the next steps, 1-aminocyclopropane-1-carboxylic acid (ACC) is produced by ACC synthase (ACS) and subsequently oxidized by ACC oxidase (ACO) to form ethylene (see Figure ). As ethylene and glutathione fulfill important functions in metal-exposed plants, a trade-off between both might lie at the heart of their interaction regulating plant responses to metal stress.
